Organism: Arabidopsis thaliana
Source: PlantGSEA

Genes (318):
ADK1, ADK2, AGP12, AIR3, AR192, ARA4, AT-IE, AT1G07070, AT1G08580, AT1G11330, AT1G13160, AT1G15250, AT1G15930, AT1G20300, AT1G20950, AT1G23280, AT1G25260, AT1G26880, AT1G27400, AT1G28395, AT1G29310, AT1G30960, AT1G31660, AT1G34020, AT1G34030,
AT1G48570, AT1G52930, AT1G53645, AT1G55210, AT1G57660, AT1G60770, AT1G63810, AT1G64880, AT1G67120, AT1G71850, AT1G73180, AT1G73940, AT1G76400, AT1G77550, AT1G80530, AT1G80750, AT2G15000, AT2G17670, AT2G18220, AT2G18400, AT2G18900, AT2G19385, AT2G20450, AT2G20940, AT2G21580,
AT2G25100, AT2G27710, AT2G27775, AT2G28600, AT2G32060, AT2G32220, AT2G33370, AT2G33845, AT2G34350, AT2G35040, AT2G37400, AT2G37600, AT2G37990, AT2G39020, AT2G39795, AT2G40360, AT2G42710, AT2G44120, AT2G44210, AT2G45710, AT2G47610, AT3G01820, AT3G02760, AT3G03060, AT3G03920,
AT3G04920, AT3G05060, AT3G05560, AT3G05810, AT3G06530, AT3G06680, AT3G06700, AT3G07110, AT3G08680, AT3G09500, AT3G09720, AT3G10530, AT3G10610, AT3G11964, AT3G13230, AT3G13940, AT3G15080, AT3G15460, AT3G16080, AT3G16780, AT3G18280, AT3G18600, AT3G20240, AT3G22230, AT3G22660,
AT3G23300, AT3G23390, AT3G23620, AT3G23940, AT3G25120, AT3G25940, AT3G28200, AT3G28900, AT3G44590, AT3G46540, AT3G47370, AT3G49080, AT3G49220, AT3G52500, AT3G54400, AT3G56340, AT3G58660, AT3G58700, AT3G60245, AT3G60770, AT3G61820, AT4G02400, AT4G04940, AT4G05400, AT4G10450,
AT4G10480, AT4G12600, AT4G15000, AT4G15640, AT4G15770, AT4G16720, AT4G17390, AT4G22380, AT4G25740, AT4G25890, AT4G26230, AT4G26600, AT4G27380, AT4G28450, AT4G29410, AT4G29520, AT4G30800, AT4G31790, AT4G31810, AT4G35850, AT4G36660, AT4G38100, AT4G39300, AT4G39840, AT5G02050,
AT5G05990, AT5G06550, AT5G07090, AT5G08180, AT5G09800, AT5G10830, AT5G11240, AT5G14050, AT5G14520, AT5G15810, AT5G16070, AT5G16130, AT5G18550, AT5G19750, AT5G20160, AT5G22440, AT5G27140, AT5G35910, AT5G38720, AT5G39850, AT5G44390, AT5G45280, AT5G47700, AT5G48240, AT5G48760,
AT5G55050, AT5G56710, AT5G58420, AT5G59480, AT5G59850, AT5G60670, AT5G61170, AT5G61570, AT5G62440, AT5G64670, AT5G65860, AT5G65880, AT5G67510, ATERDJ3B, ATG2, ATL5, ATPMEPCRB, ATRPAC42, BBC1, BGAL3, bHLH093, BIP1, BNS, CARB, CB5LP,
CIPK7, CNX1, cpHsc70-2, CPN60A, Cpn60beta2, CRT1a, CRT1b, DECOY, DEG10, DGL1, ECT3, EDA14, EDA36, EDA9, EMB3010, EMB3108, ERO1, EXPA1, EXPA10, FIB2, FKBP15-2, FKBP53, FVE, GAE6, GATA17,
GBF6, GNL1, GR-RBP3, GRP4, HAP6, HD2B, HDA3, HDT4, HSP60, HSP60-2, Hsp89.1, LPLAT2, LTPG1, MDAR6, MEE21, MEE49, MLO8, mMDH2, MORF1, mSFC1, MYB30, NACA5, NAP1;3, NAP57, NAS1,
NFD1, NOP56, NPC6, NRPA1, NRPC2, NSN1, NUC-L1, P40, PAB8, PARVUS, PDCB4, PDIL1-2, PDIL1-3, PDIL2-2, PDIL2-3, PFD5, PHB4, PNM1, PPAN, PPC1, PPR596, PRMT1A, PRMT3, PSAT, PUR5,
PWP2, PYRB, QUA1, RACK1B_AT, RACK1C_AT, REV, RID2, RLK, ROC2, ROC7, RPL16B, RPL23AB, RPL24A, RPL27AB, RPL5B, RPS10, RPS13A, RPS28, RPS6, RPSAb, RRP4, SAD2, SDF2, SHD, SPP2,
STT3A, STT3B, SVB, TBL27, TIM10, TIM13, TIM50, TIM8, TOM22-V, TOM40, TOZ, TUA4, TUA6, UGD2, UNE5, WDR55, YAO, YLMG1-1

Gene list: BAENA-GONZALEZ_KIN10_OSS_DN
Depressed by KIN10 markedly overlaps with that induced by starvation conditions and is antagonized by increased sugar availability (600 genes). (Table S4 PubmedID:17671505)
Collection: Literature
